Reaction: Phosphatidylethanolamine(18:2(9Z,12Z)/18:2(9Z,12Z)) + H2O = 1,2-dioctadec-9-12-dienoyl-sn-glycerol 3-phosphate + ethanolamine
Not balanced or not checked.
Compounds:
- Phosphatidylethanolamine(18:2(9Z,12Z)/18:2(9Z,12Z)) (MNXM1093887; biggM:pe182_9_12)
- H2O (WATER; mnx:WATER), H2O, charge 0, SMILES [H]O[H]
- 1,2-dioctadec-9-12-dienoyl-sn-glycerol 3-phosphate (MNXM147354; biggM:pa182_9_12)
- ethanolamine (MNXM218; chebi:57603), C2H8NO, charge 1, SMILES [NH3+]CCO

The same reaction in each source database:
- BiGG: Ethanolamine + H+ + 1,2-dioctadec-9-12-dienoyl-sn-glycerol 3-phosphate = H2O H2O + Phosphatidylethanolamine(18:2(9Z,12Z)/18:2(9Z,12Z))

Names: Phospholipase D (18:2(9Z,12Z)/18:2(9Z,12Z)) (phosphatidylethanolamine)

Source identifiers: BiGG PLDPE_LNA_LNA_c
MetaNetX MNXR162219
